Reaction: ATP + RNA (poly(A)) <-> Diphosphate + RNA (poly(A)) (SABIO-RK)

Bos taurus: polynucleotide adenylyltransferase (EC 2.7.7.19), PAPOLA (P25500). Source: Mapping of ATP binding regions in poly(A) polymerases by photoaffinity labeling and by mutational analysis identifies a domain conserved in many nucleotidyltransferases (PMID 10595540).
  - RNA (poly(A)) + ATP => RNA (poly(A)) + Diphosphate; inhibited by 8-Azido-ATP; cofactor Mg2+; rate law Competitive inhibition; recombinant; pH 8.3; Ki(8-Azido-ATP) 0.0026 M, concentration(Mg2+) 0.004 M
  - ATP + RNA (poly(A)) => RNA (poly(A)) + Diphosphate; inhibited by 8-Azido-ATP; cofactor Mn2+; rate law Competitive inhibition; recombinant; pH 8.3; Ki(8-Azido-ATP) 5e-05 M, concentration(Mn2+) 0.0005 M
  - RNA (poly(A)) + ATP => Diphosphate + RNA (poly(A)); cofactor Mg2+; recombinant; pH 8.3, 37 °C; concentration(unknown compound) 0.0016 to 0.004 mg/ml, concentration(RNA (poly(A))) 0.28 mg/ml, concentration(ATP) 4e-05 to 0.0006 M, kcat 0.19 ± 0.05 s^-1, Km(ATP) 0.00026 ± 3e-05 M, concentration(Mg2+) 0.004 M
  - ATP + RNA (poly(A)) => Diphosphate + RNA (poly(A)); cofactor Mg2+; recombinant; pH 8.3, 37 °C; concentration(ATP) 4e-05 to 0.0006 M, concentration(Mg2+) 0.004 M, concentration(unknown compound) 0.0016 to 0.004 mg/ml, concentration(RNA (poly(A))) 0.28 mg/ml, kcat 0.28 ± 0.14 s^-1, Km(ATP) 0.00024 ± 0.00014 M
  - ATP + RNA (poly(A)) => Diphosphate + RNA (poly(A)); cofactor Mg2+; Km(ATP) 0.00051 ± 8e-05 M, concentration(RNA (poly(A))) 0.28 mg/ml, concentration(Enzyme) 0.0016 to 0.004 mg/ml, concentration(Mg2+) 0.004 M, concentration(ATP) 4e-05 to 0.0006 M, kcat 0.0043 ± 0.0011 s^-1
  - ATP + RNA (poly(A)) => Diphosphate + RNA (poly(A)); cofactor Mg2+; concentration(RNA (poly(A))) 0.28 mg/ml, concentration(Mg2+) 0.004 M, concentration(ATP) 4e-05 to 0.0006 M, concentration(Enzyme) 0.0016 to 0.004 mg/ml, Km(ATP) 0.00033 ± 3e-05 M, kcat 0.37 ± 0.27 s^-1
  - ATP + RNA (poly(A)) => Diphosphate + RNA (poly(A)); cofactor Mg2+; Km(ATP) 0.00072 ± 2e-05 M, concentration(Mg2+) 0.004 M, kcat 0.73 ± 0.05 s^-1, concentration(RNA (poly(A))) 0.28 mg/ml, concentration(Enzyme) 0.0016 to 0.004 mg/ml, concentration(ATP) 4e-05 to 0.0006 M
  - ATP + RNA (poly(A)) => RNA (poly(A)) + Diphosphate; cofactor Mg2+; concentration(Mg2+) 0.004 M, concentration(Enzyme) 0.0016 to 0.004 mg/ml, concentration(RNA (poly(A))) 0.28 mg/ml, concentration(ATP) 4e-05 to 0.0006 M, Km(ATP) 0.00045 ± 5e-05 M, kcat 2.66 ± 0.14 s^-1
  - ATP + RNA (poly(A)) => RNA (poly(A)) + Diphosphate; cofactor Mg2+; concentration(ATP) 4e-05 to 0.0006 M, concentration(Enzyme) 0.0016 to 0.004 mg/ml, kcat 1.01 ± 0.1 s^-1, concentration(RNA (poly(A))) 0.28 mg/ml, Km(ATP) 0.00104 ± 0.00066 M, concentration(Mg2+) 0.004 M
  - ATP + RNA (poly(A)) => RNA (poly(A)) + Diphosphate; cofactor Mg2+; kcat 0.71 ± 0.32 s^-1, concentration(Mg2+) 0.004 M, Km(ATP) 0.0003 ± 9e-05 M, concentration(RNA (poly(A))) 0.28 mg/ml, concentration(ATP) 4e-05 to 0.0006 M, concentration(Enzyme) 0.0016 to 0.004 mg/ml
  - ATP + RNA (poly(A)) => RNA (poly(A)) + Diphosphate; cofactor Mg2+; concentration(RNA (poly(A))) 0.28 mg/ml, kcat 0.46 ± 0.11 s^-1, concentration(Enzyme) 0.0016 to 0.004 mg/ml, concentration(ATP) 4e-05 to 0.0006 M, Km(ATP) 0.00027 ± 9e-05 M, concentration(Mg2+) 0.004 M
  - RNA (poly(A)) + ATP => RNA (poly(A)) + Diphosphate; cofactor Mg2+; concentration(ATP) 4e-05 to 0.0006 M, concentration(Mg2+) 0.004 M, Km(ATP) 0.0003 ± 1e-05 M, concentration(Enzyme) 0.0016 to 0.004 mg/ml, concentration(RNA (poly(A))) 0.28 mg/ml, kcat 0.81 ± 0.01 s^-1
  - ATP + RNA (poly(A)) => Diphosphate + RNA (poly(A)); cofactor Mg2+; concentration(ATP) 4e-05 to 0.0006 M, concentration(Mg2+) 0.004 M, concentration(RNA (poly(A))) 0.28 mg/ml, Km(ATP) 0.00033 ± 2e-05 M, concentration(Enzyme) 0.0016 to 0.004 mg/ml, kcat 1.09 ± 0.12 s^-1
  - RNA (poly(A)) + ATP => RNA (poly(A)) + Diphosphate; cofactor Mg2+; concentration(Enzyme) 0.0016 to 0.004 mg/ml, concentration(RNA (poly(A))) 0.28 mg/ml, concentration(ATP) 4e-05 to 0.0006 M, concentration(Mg2+) 0.004 M, Km(ATP) 0.00029 ± 4e-05 M, kcat 0.0007 ± 0.0004 s^-1
  - RNA (poly(A)) + ATP => Diphosphate + RNA (poly(A)); cofactor Mg2+; kcat 0.31 ± 0.06 s^-1, concentration(Enzyme) 0.0016 to 0.004 mg/ml, Km(ATP) 0.00042 ± 0.00011 M, concentration(ATP) 4e-05 to 0.0006 M, concentration(Mg2+) 0.004 M, concentration(RNA (poly(A))) 0.28 mg/ml
  - ATP + RNA (poly(A)) => Diphosphate + RNA (poly(A)); cofactor Mg2+; concentration(Mg2+) 0.004 M, concentration(ATP) 4e-05 to 0.0006 M, Km(ATP) 0.00033 ± 3e-05 M, concentration(Enzyme) 0.0016 to 0.004 mg/ml, concentration(RNA (poly(A))) 0.28 mg/ml, kcat 0.44 ± 0.14 s^-1
  - ATP + RNA (poly(A)) => RNA (poly(A)) + Diphosphate; cofactor Mg2+; concentration(Mg2+) 0.004 M, concentration(ATP) 4e-05 to 0.0006 M, concentration(Enzyme) 0.0016 to 0.004 mg/ml, concentration(RNA (poly(A))) 0.28 mg/ml, kcat 0.52 ± 0.12 s^-1, Km(ATP) 0.00033 ± 0.0001 M
  - RNA (poly(A)) + ATP => Diphosphate + RNA (poly(A)); cofactor Mg2+; concentration(ATP) 4e-05 to 0.0006 M, kcat 0.53 ± 0.03 s^-1, concentration(Enzyme) 0.0016 to 0.004 mg/ml, concentration(Mg2+) 0.004 M, Km(ATP) 0.00017 ± 3e-05 M, concentration(RNA (poly(A))) 0.28 mg/ml
  - RNA (poly(A)) + ATP => RNA (poly(A)) + Diphosphate; cofactor Mg2+; concentration(ATP) 4e-05 to 0.0006 M, concentration(Enzyme) 0.0016 to 0.004 mg/ml, kcat 0.41 ± 0.13 s^-1, concentration(RNA (poly(A))) 0.28 mg/ml, Km(ATP) 0.00037 ± 4e-05 M, concentration(Mg2+) 0.004 M
  - RNA (poly(A)) + ATP => RNA (poly(A)) + Diphosphate; cofactor Mg2+; kcat 0.27 ± 0.26 s^-1, concentration(Enzyme) 0.0016 to 0.004 mg/ml, concentration(Mg2+) 0.004 M, concentration(RNA (poly(A))) 0.28 mg/ml, Km(ATP) 0.00038 ± 0.00014 M, concentration(ATP) 4e-05 to 0.0006 M
  - ATP + RNA (poly(A)) => Diphosphate + RNA (poly(A)); cofactor Mg2+; concentration(RNA (poly(A))) 0.28 mg/ml, concentration(ATP) 4e-05 to 0.0006 M, Km(ATP) 0.00026 ± 3e-05 M, concentration(Mg2+) 0.004 M, kcat 0.39 ± 0.07 s^-1, concentration(Enzyme) 0.0016 to 0.004 mg/ml
  - RNA (poly(A)) + ATP => Diphosphate + RNA (poly(A)); cofactor Mg2+; concentration(RNA (poly(A))) 0.28 mg/ml, Km(ATP) 0.00025 ± 2e-05 M, concentration(ATP) 4e-05 to 0.0006 M, concentration(Enzyme) 0.0016 to 0.004 mg/ml, concentration(Mg2+) 0.004 M, kcat 0.35 ± 0.05 s^-1
  - ATP + RNA (poly(A)) => RNA (poly(A)) + Diphosphate; cofactor Mg2+; concentration(Enzyme) 0.0016 to 0.004 mg/ml, Km(ATP) 0.00031 ± 3e-05 M, concentration(Mg2+) 0.004 M, kcat 0.41 ± 0.06 s^-1, concentration(ATP) 4e-05 to 0.0006 M, concentration(RNA (poly(A))) 0.28 mg/ml
  - RNA (poly(A)) + ATP => RNA (poly(A)) + Diphosphate; cofactor Mg2+; concentration(Enzyme) 0.0016 to 0.004 mg/ml, concentration(Mg2+) 0.004 M, kcat 0.39 ± 0.02 s^-1, concentration(ATP) 4e-05 to 0.0006 M, concentration(RNA (poly(A))) 0.28 mg/ml, Km(ATP) 0.0003 ± 4e-05 M
  - ATP + RNA (poly(A)) => RNA (poly(A)) + Diphosphate; cofactor Mg2+; concentration(RNA (poly(A))) 0.28 mg/ml, concentration(Mg2+) 0.004 M, concentration(ATP) 4e-05 to 0.0006 M, kcat 0.36 ± 0.2 s^-1, concentration(Enzyme) 0.0016 to 0.004 mg/ml, Km(ATP) 0.00104 ± 0.0003 M
  - ATP + RNA (poly(A)) => Diphosphate + RNA (poly(A)); cofactor Mg2+; concentration(RNA (poly(A))) 0.28 mg/ml, concentration(Enzyme) 0.0016 to 0.004 mg/ml, Km(ATP) 0.00128 ± 0.00071 M, concentration(Mg2+) 0.004 M, concentration(ATP) 4e-05 to 0.0006 M, kcat 0.42 ± 0.35 s^-1
  - RNA (poly(A)) + ATP => RNA (poly(A)) + Diphosphate; cofactor Mg2+; Km(ATP) 0.00361 ± 0.00194 M, concentration(ATP) 4e-05 to 0.0006 M, concentration(Mg2+) 0.004 M, concentration(Enzyme) 0.0016 to 0.004 mg/ml, concentration(RNA (poly(A))) 0.28 mg/ml, kcat 0.15 ± 0.05 s^-1
  - ATP + RNA (poly(A)) => RNA (poly(A)) + Diphosphate; cofactor Mg2+; concentration(Mg2+) 0.004 M, kcat 0.62 ± 0.23 s^-1, concentration(Enzyme) 0.0016 to 0.004 mg/ml, Km(ATP) 0.00031 ± 5e-05 M, concentration(RNA (poly(A))) 0.28 mg/ml, concentration(ATP) 4e-05 to 0.0006 M
  - ATP + RNA (poly(A)) => Diphosphate + RNA (poly(A)); cofactor Mg2+; concentration(Enzyme) 0.0016 to 0.004 mg/ml, concentration(ATP) 4e-05 to 0.0006 M, Km(ATP) 0.00037 ± 3e-05 M, concentration(RNA (poly(A))) 0.28 mg/ml, concentration(Mg2+) 0.004 M, kcat 0.42 ± 0.23 s^-1
  - RNA (poly(A)) + ATP => RNA (poly(A)) + Diphosphate; cofactor Mg2+; concentration(Enzyme) 0.0016 to 0.004 mg/ml, concentration(Mg2+) 0.004 M, concentration(ATP) 4e-05 to 0.0006 M, Km(ATP) 0.00022 ± 3e-05 M, kcat 0.19 ± 0.06 s^-1, concentration(RNA (poly(A))) 0.28 mg/ml
  - RNA (poly(A)) + ATP => Diphosphate + RNA (poly(A)); cofactor Mg2+; concentration(Enzyme) 0.0016 to 0.004 mg/ml, concentration(RNA (poly(A))) 0.28 mg/ml, concentration(ATP) 4e-05 to 0.0006 M, Km(ATP) 0.00042 ± 0.00012 M, kcat 0.84 ± 0.28 s^-1, concentration(Mg2+) 0.004 M
  - RNA (poly(A)) + ATP => RNA (poly(A)) + Diphosphate; cofactor Mg2+; concentration(RNA (poly(A))) 0.28 mg/ml, Km(ATP) 0.00015 ± 3e-05 M, concentration(Enzyme) 0.0016 to 0.004 mg/ml, concentration(ATP) 4e-05 to 0.0006 M, concentration(Mg2+) 0.004 M, kcat 0.11 ± 0.02 s^-1
  - ATP + RNA (poly(A)) => RNA (poly(A)) + Diphosphate; cofactor Mg2+; Km(ATP) 0.00101 ± 0.00062 M, concentration(Enzyme) 0.0016 to 0.004 mg/ml, concentration(RNA (poly(A))) 0.28 mg/ml, concentration(Mg2+) 0.004 M, kcat 0.09 ± 0.06 s^-1, concentration(ATP) 4e-05 to 0.0006 M
  - ATP + RNA (poly(A)) => RNA (poly(A)) + Diphosphate; cofactor Mg2+; concentration(Mg2+) 0.004 M, concentration(RNA (poly(A))) 0.28 mg/ml, concentration(Enzyme) 0.0016 to 0.004 mg/ml, Km(ATP) 0.00046 ± 0.00024 M, concentration(ATP) 4e-05 to 0.0006 M, kcat 0.26 ± 0.18 s^-1
  - RNA (poly(A)) + ATP => Diphosphate + RNA (poly(A)); cofactor Mg2+; concentration(Enzyme) 0.0016 to 0.004 mg/ml, concentration(RNA (poly(A))) 0.28 mg/ml, concentration(ATP) 4e-05 to 0.0006 M, kcat 0.12 ± 0.07 s^-1, concentration(Mg2+) 0.004 M, Km(ATP) 0.00131 ± 0.00048 M
  - RNA (poly(A)) + ATP => RNA (poly(A)) + Diphosphate; cofactor Mg2+; concentration(ATP) 4e-05 to 0.0006 M, concentration(RNA (poly(A))) 0.28 mg/ml, Km(ATP) 0.00088 ± 0.00027 M, concentration(Mg2+) 0.004 M, concentration(Enzyme) 0.0016 to 0.004 mg/ml, kcat 0.16 ± 0.08 s^-1
  - ATP + RNA (poly(A)) => RNA (poly(A)) + Diphosphate; cofactor Mg2+; kcat 0.21 ± 0.11 s^-1, concentration(Mg2+) 0.004 M, concentration(Enzyme) 0.0016 to 0.004 mg/ml, Km(ATP) 0.00077 ± 3e-05 M, concentration(ATP) 4e-05 to 0.0006 M, concentration(RNA (poly(A))) 0.28 mg/ml
  - RNA (poly(A)) + ATP => Diphosphate + RNA (poly(A)); cofactor Mn2+; concentration(Enzyme) 0.0004 mg/ml, concentration(RNA (poly(A))) 0.4 mg/ml, IC50(Diphosphate) 8.2e-10 ± 1.2e-10 M, concentration(Mn2+) 0.0005 M, concentration(Diphosphate) 0.0001 to 0.0008 M, concentration(ATP) 0.0005 M
  - RNA (poly(A)) + ATP => Diphosphate + RNA (poly(A)); cofactor Mn2+; concentration(Enzyme) 0.0004 mg/ml, concentration(RNA (poly(A))) 0.0004 mg/ml, concentration(Diphosphate) 0.0001 to 0.0008 M, IC50(Diphosphate) 2.5e-10 ± 3e-11 M, concentration(Mn2+) 0.0005 M, concentration(ATP) 0.0005 M
  - RNA (poly(A)) + ATP => RNA (poly(A)) + Diphosphate; cofactor Mn2+; IC50(Diphosphate) 3.2e-10 ± 3e-11 M, concentration(ATP) 0.0005 M, concentration(Mn2+) 0.0005 M, concentration(Enzyme) 0.0004 mg/ml, concentration(RNA (poly(A))) 0.4 mg/ml, concentration(Diphosphate) 0.0001 to 0.0008 M
  - ATP + RNA (poly(A)) => RNA (poly(A)) + Diphosphate; cofactor Mn2+; concentration(Diphosphate) 0.0001 to 0.0008 M, concentration(Enzyme) 0.0004 mg/ml, concentration(Mn2+) 0.0005 M, concentration(ATP) 0.0005 M, concentration(RNA (poly(A))) 0.4 mg/ml, IC50(Diphosphate) 5.8e-10 ± 3e-11 M
  - RNA (poly(A)) + ATP => RNA (poly(A)) + Diphosphate; cofactor Mn2+; concentration(Diphosphate) 0.0001 to 0.0008 M, IC50(Diphosphate) 4.4e-10 ± 1e-11 M, concentration(Enzyme) 0.0004 mg/ml, concentration(Mn2+) 0.0005 M, concentration(ATP) 0.0005 M, concentration(RNA (poly(A))) 0.4 mg/ml
  - RNA (poly(A)) + ATP => RNA (poly(A)) + Diphosphate; cofactor Mn2+; concentration(Enzyme) 0.0004 mg/ml, IC50(Diphosphate) 4.3e-10 ± 4e-11 M, concentration(Diphosphate) 0.0001 to 0.0008 M, concentration(ATP) 0.0005 M, concentration(RNA (poly(A))) 0.4 mg/ml, concentration(Mn2+) 0.0005 M
  - RNA (poly(A)) + ATP => Diphosphate + RNA (poly(A)); cofactor Mn2+; concentration(RNA (poly(A))) 0.4 mg/ml, IC50(Diphosphate) 6.9e-10 ± 1.1e-10 M, concentration(ATP) 0.0005 M, concentration(Mn2+) 0.0005 M, concentration(Enzyme) 0.0004 mg/ml, concentration(Diphosphate) 0.0001 to 0.0008 M
  - ATP + RNA (poly(A)) => Diphosphate + RNA (poly(A)); cofactor Mn2+; IC50(Diphosphate) 5e-10 ± 1e-11 M, concentration(ATP) 0.0005 M, concentration(RNA (poly(A))) 0.4 mg/ml, concentration(Enzyme) 0.0004 mg/ml, concentration(Diphosphate) 0.0001 to 0.0008 M, concentration(Mn2+) 0.0005 M
  - ATP + RNA (poly(A)) => RNA (poly(A)) + Diphosphate; cofactor Mn2+; concentration(RNA (poly(A))) 0.4 mg/ml, IC50(Diphosphate) 6.1e-10 ± 9e-11 M, concentration(Enzyme) 0.0004 mg/ml, concentration(Diphosphate) 0.0001 to 0.0008 M, concentration(ATP) 0.0005 M, concentration(Mn2+) 0.0005 M
  - ATP + RNA (poly(A)) => RNA (poly(A)) + Diphosphate; cofactor Mn2+; concentration(Diphosphate) 0.0001 to 0.0008 M, IC50(Diphosphate) 4.7e-10 ± 1e-11 M, concentration(Mn2+) 0.0005 M, concentration(Enzyme) 0.0004 mg/ml, concentration(ATP) 0.0005 M, concentration(RNA (poly(A))) 0.4 mg/ml
  - RNA (poly(A)) + ATP => Diphosphate + RNA (poly(A)); cofactor Mn2+; concentration(RNA (poly(A))) 0.4 mg/ml, concentration(Enzyme) 0.0004 mg/ml, concentration(ATP) 0.0005 M, IC50(Diphosphate) 7.2e-10 ± 2e-11 M, concentration(Mn2+) 0.0005 M, concentration(Diphosphate) 0.0001 to 0.0008 M
  - ATP + RNA (poly(A)) => Diphosphate + RNA (poly(A)); cofactor Mn2+; concentration(RNA (poly(A))) 0.4 mg/ml, concentration(ATP) 0.0005 M, concentration(Enzyme) 0.0004 mg/ml, concentration(Mn2+) 0.0005 M, IC50(Diphosphate) 5e-10 ± 2e-11 M, concentration(Diphosphate) 0.0001 to 0.0008 M
Bos taurus: polynucleotide adenylyltransferase (EC 2.7.7.19), PAPOLA (P25500). Source: Biochemical and structural insights into substrate binding and catalytic mechanism of mammalian poly(A) polymerase (PMID 15328606).
  - RNA (poly(A)) + ATP => RNA (poly(A)) + Diphosphate; cofactor Mg2+; recombinant; pH 8.3, 37 °C; concentration(unknown compound) 1.6 to 4 mg/ml, kcat 4.203 ± 2.513 s^-1, kcat/Km(ATP) 1.83e+04 ± 1.2e+04 M^-1 s^-1, concentration(Mg2+) 0.004 M, Km(ATP) 0.000229 ± 6.3e-05 M, concentration(ATP) 4e-05 to 0.0006 M
  - RNA (poly(A)) + ATP => RNA (poly(A)) + Diphosphate; cofactor Mg2+; concentration(Mg2+) 0.004 M, Km(ATP) 0.000213 ± 5.7e-05 M, concentration(Enzyme) 1.6 to 4 mg/ml, kcat 0.308 ± 0.071 s^-1, concentration(ATP) 4e-05 to 0.0006 M, kcat/Km(ATP) 1450 ± 513 M^-1 s^-1
  - ATP + RNA (poly(A)) => RNA (poly(A)) + Diphosphate; cofactor Mg2+; concentration(Enzyme) 1.6 to 4 mg/ml, kcat 1.24 ± 1.048 s^-1, Km(ATP) 0.000256 ± 0.000141 M, concentration(ATP) 4e-05 to 0.0006 M, kcat/Km(ATP) 4840 ± 4880 M^-1 s^-1, concentration(Mg2+) 0.004 M
  - RNA (poly(A)) + ATP => RNA (poly(A)) + Diphosphate; cofactor Mg2+; Km(ATP) 0.000232 ± 9.2e-05 M, concentration(ATP) 4e-05 to 0.0006 M, concentration(Enzyme) 1.6 to 4 mg/ml, concentration(Mg2+) 0.004 M, kcat 0.018 ± 0.022 s^-1, kcat/Km(ATP) 77.3 ± 98.9 M^-1 s^-1
  - RNA (poly(A)) + ATP => RNA (poly(A)) + Diphosphate; cofactor Mg2+; concentration(Enzyme) 1.6 to 4 mg/ml, kcat 0.82 ± 0.139 s^-1, kcat/Km(ATP) 3310 ± 744 M^-1 s^-1, concentration(Mg2+) 0.004 M, Km(ATP) 0.000248 ± 3.7e-05 M, concentration(ATP) 4e-05 to 0.0006 M
  - RNA (poly(A)) + ATP => RNA (poly(A)) + Diphosphate; cofactor Mg2+; concentration(Mg2+) 0.004 M, kcat 0.009 ± 0.004 s^-1, concentration(ATP) 4e-05 to 0.0006 M, Km(ATP) 0.000136 ± 4.3e-05 M, kcat/Km(ATP) 64.6 ± 34.8 M^-1 s^-1, concentration(Enzyme) 1.6 to 4 mg/ml
  - RNA (poly(A)) + ATP => Diphosphate + RNA (poly(A)); cofactor Mg2+; concentration(Enzyme) 1.6 to 4 mg/ml, concentration(ATP) 4e-05 to 0.0006 M, concentration(Mg2+) 0.004 M, kcat 0.098 ± 0.017 s^-1, kcat/Km(ATP) 385 ± 142 M^-1 s^-1, Km(ATP) 0.000255 ± 8.3e-05 M
  - ATP + RNA (poly(A)) => RNA (poly(A)) + Diphosphate; cofactor Mg2+; concentration(Enzyme) 1.6 to 4 mg/ml, kcat/Km(ATP) 80.1 ± 4.75 M^-1 s^-1, concentration(ATP) 4e-05 to 0.0006 M, kcat 0.022 ± 0 s^-1, Km(ATP) 0.000275 ± 1.6e-05 M, concentration(Mg2+) 0.004 M
  - RNA (poly(A)) + ATP => Diphosphate + RNA (poly(A)); cofactor Mg2+; kcat/Km(ATP) 8950 ± 1330 M^-1 s^-1, concentration(Mg2+) 0.004 M, kcat 3.19 ± 0.368 s^-1, Km(ATP) 0.000357 ± 3.3e-05 M, concentration(Enzyme) 1.6 to 4 mg/ml, concentration(ATP) 4e-05 to 0.0006 M
  - ATP + RNA (poly(A)) => Diphosphate + RNA (poly(A)); cofactor Mg2+; concentration(ATP) 4e-05 to 0.0006 M, concentration(Mg2+) 0.004 M, concentration(Enzyme) 1.6 to 4 mg/ml, Km(ATP) 0.000207 ± 9e-06 M, kcat/Km(ATP) 5110 ± 1490 M^-1 s^-1, kcat 1.055 ± 0.304 s^-1
  - ATP + RNA (poly(A)) => Diphosphate + RNA (poly(A)); cofactor Mg2+; Km(ATP) 0.000266 ± 4e-05 M, kcat/Km(ATP) 5300 ± 1030 M^-1 s^-1, concentration(ATP) 4e-05 to 0.0006 M, concentration(Mg2+) 0.004 M, concentration(Enzyme) 1.6 to 4 mg/ml, kcat 1.411 ± 0.174 s^-1
  - ATP + RNA (poly(A)) => RNA (poly(A)) + Diphosphate; cofactor Mg2+; concentration(Mg2+) 0.004 M, kcat 0.002 ± 0.001 s^-1, Km(ATP) 0.000297 ± 0.000137 M, kcat/Km(ATP) 8.31 ± 5.18 M^-1 s^-1, concentration(Enzyme) 1.6 to 4 mg/ml, concentration(ATP) 4e-05 to 0.0006 M
  - RNA (poly(A)) + ATP => Diphosphate + RNA (poly(A)); cofactor Mg2+; kcat/Km(ATP) 1250 ± 434 M^-1 s^-1, Km(ATP) 0.001002 ± 0.00033 M, concentration(ATP) 4e-05 to 0.0006 M, concentration(Enzyme) 1.6 to 4 mg/ml, concentration(Mg2+) 0.004 M, kcat 1.25 ± 0.141 s^-1
  - RNA (poly(A)) + ATP => Diphosphate + RNA (poly(A)); cofactor Mg2+; concentration(Enzyme) 1.6 to 4 mg/ml, Km(ATP) 0.000247 ± 6.1e-05 M, kcat/Km(ATP) 2.47e+04 ± 1.49e+04 M^-1 s^-1, concentration(ATP) 4e-05 to 0.0006 M, concentration(Mg2+) 0.004 M, kcat 6.092 ± 3.368 s^-1
  - RNA (poly(A)) + ATP => Diphosphate + RNA (poly(A)); cofactor Mg2+; kcat 4.88 ± 0.693 s^-1, Km(ATP) 0.000298 ± 2.8e-05 M, concentration(Mg2+) 0.004 M, concentration(Enzyme) 1.6 to 4 mg/ml, kcat/Km(ATP) 1.64e+04 ± 2780 M^-1 s^-1, concentration(ATP) 4e-05 to 0.0006 M
  - ATP + RNA (poly(A)) => Diphosphate + RNA (poly(A)); cofactor Mg2+; concentration(Enzyme) 1.6 to 4 mg/ml, concentration(Mg2+) 0.004 M, Km(ATP) 0.000361 ± 4.3e-05 M, kcat/Km(ATP) 42 ± 10.5 M^-1 s^-1, concentration(ATP) 4e-05 to 0.0006 M, kcat 0.015 ± 0.003 s^-1
  - ATP + RNA (poly(A)) => Diphosphate + RNA (poly(A)); cofactor Mg2+; kcat 1.15 ± 0.259 s^-1, Km(ATP) 0.002191 ± 0.000269 M, concentration(ATP) 4e-05 to 0.0006 M, concentration(Enzyme) 1.6 to 4 mg/ml, concentration(Mg2+) 0.004 M, kcat/Km(ATP) 525 ± 135 M^-1 s^-1
  - RNA (poly(A)) + ATP => Diphosphate + RNA (poly(A)); cofactor Mg2+; concentration(Enzyme) 1.6 to 4 mg/ml, Km(ATP) 0.000503 ± 0.000245 M, kcat/Km(ATP) 2930 ± 1480 M^-1 s^-1, concentration(ATP) 4e-05 to 0.0006 M, concentration(Mg2+) 0.004 M, kcat 1.476 ± 0.191 s^-1
  - RNA (poly(A)) + ATP => Diphosphate + RNA (poly(A)); cofactor Mg2+; concentration(Enzyme) 1.6 to 4 mg/ml, Km(ATP) 0.001402 ± 9.8e-05 M, kcat 1.073 ± 0.435 s^-1, concentration(Mg2+) 0.004 M, kcat/Km(ATP) 765 ± 315 M^-1 s^-1, concentration(ATP) 4e-05 to 0.0006 M
  - RNA (poly(A)) + ATP => RNA (poly(A)) + Diphosphate; cofactor Mg2+; concentration(Mg2+) 0.004 M, kcat/Km(ATP) 38.8 ± 16.1 M^-1 s^-1, Km(ATP) 0.000154 ± 4e-05 M, kcat 0.006 ± 0.002 s^-1, concentration(Enzyme) 1.6 to 4 mg/ml, concentration(ATP) 4e-05 to 0.0006 M
  - ATP + RNA (poly(A)) => Diphosphate + RNA (poly(A)); cofactor Mg2+; concentration(Enzyme) 1.6 to 4 mg/ml, Km(ATP) 0.000627 ± 0.000172 M, kcat 0.007 ± 0.001 s^-1, kcat/Km(ATP) 11.7 ± 3.97 M^-1 s^-1, concentration(Mg2+) 0.004 M, concentration(ATP) 4e-05 to 0.0006 M
  - RNA (poly(A)) + ATP => RNA (poly(A)) + Diphosphate; cofactor Mn2+; recombinant; pH 8.3, 37 °C; kcat 22.78 ± 13.1 s^-1, concentration(RNA (poly(A))) 4e-07 to 4e-05 M, Km(RNA (poly(A))) 1.34e-06 ± 2.28e-07 M, kcat/Km(RNA (poly(A))) 1.7e+07 ± 1.02e+07 M^-1 s^-1, concentration(unknown compound) 1.6 to 4 mg/ml
  - RNA (poly(A)) + ATP => Diphosphate + RNA (poly(A)); cofactor Mn2+; concentration(Enzyme) 1.6 to 4 mg/ml, kcat/Km(RNA (poly(A))) 4.21e+05 ± 2.04e+05 M^-1 s^-1, Km(RNA (poly(A))) 2.499e-05 ± 1.176e-05 M, concentration(RNA (poly(A))) 4e-07 to 4e-05 M, kcat 10.52 ± 1.209 s^-1
  - RNA (poly(A)) + ATP => RNA (poly(A)) + Diphosphate; cofactor Mn2+; kcat 28.96 ± 11.73 s^-1, concentration(Enzyme) 1.6 to 4 mg/ml, kcat/Km(RNA (poly(A))) 1.97e+07 ± 1.55e+07 M^-1 s^-1, concentration(RNA (poly(A))) 4e-07 to 4e-05 M, Km(RNA (poly(A))) 1.47e-06 ± 9.87e-07 M
  - ATP + RNA (poly(A)) => Diphosphate + RNA (poly(A)); cofactor Mn2+; concentration(RNA (poly(A))) 4e-07 to 4e-05 M, kcat/Km(RNA (poly(A))) 5.29e+04 ± 5.94e+04 M^-1 s^-1, Km(RNA (poly(A))) 7.32e-06 ± 6.955e-06 M, kcat 0.39 ± 0.231 s^-1, concentration(Enzyme) 1.6 to 4 mg/ml
  - RNA (poly(A)) + ATP => Diphosphate + RNA (poly(A)); cofactor Mn2+; concentration(Enzyme) 1.6 to 4 mg/ml, concentration(RNA (poly(A))) 4e-07 to 4e-05 M, kcat/Km(RNA (poly(A))) 1.54e+06 ± 1.98e+06 M^-1 s^-1, Km(RNA (poly(A))) 5.31e-06 ± 6.661e-06 M, kcat 8.18 ± 2.217 s^-1
  - RNA (poly(A)) + ATP => Diphosphate + RNA (poly(A)); cofactor Mn2+; Km(RNA (poly(A))) 1.315e-05 ± 9.004e-06 M, kcat/Km(RNA (poly(A))) 1.09e+05 ± 1.3e+05 M^-1 s^-1, kcat 1.43 ± 1.403 s^-1, concentration(RNA (poly(A))) 4e-07 to 4e-05 M, concentration(Enzyme) 1.6 to 4 mg/ml
  - RNA (poly(A)) + ATP => Diphosphate + RNA (poly(A)); cofactor Mn2+; concentration(RNA (poly(A))) 4e-07 to 4e-05 M, Km(RNA (poly(A))) 1.021e-05 ± 6.764e-06 M, kcat 0.82 ± 0.534 s^-1, concentration(Enzyme) 1.6 to 4 mg/ml, kcat/Km(RNA (poly(A))) 8e+04 ± 7.45e+04 M^-1 s^-1
  - ATP + RNA (poly(A)) => RNA (poly(A)) + Diphosphate; cofactor Mn2+; kcat 0.08 ± 0.058 s^-1, kcat/Km(RNA (poly(A))) 7000 ± 7960 M^-1 s^-1, Km(RNA (poly(A))) 1.144e-05 ± 1.002e-05 M, concentration(RNA (poly(A))) 4e-07 to 4e-05 M, concentration(Enzyme) 1.6 to 4 mg/ml
  - ATP + RNA (poly(A)) => Diphosphate + RNA (poly(A)); cofactor Mn2+; concentration(Enzyme) 1.6 to 4 mg/ml, kcat/Km(RNA (poly(A))) 472 ± 262 M^-1 s^-1, kcat 0.006 ± 0.001 s^-1, Km(RNA (poly(A))) 1.272e-05 ± 6.392e-06 M, concentration(RNA (poly(A))) 4e-07 to 4e-05 M
  - ATP + RNA (poly(A)) => Diphosphate + RNA (poly(A)); cofactor Mn2+; Km(RNA (poly(A))) 2.8e-06 ± 2.8e-08 M, concentration(RNA (poly(A))) 4e-07 to 4e-05 M, kcat/Km(RNA (poly(A))) 4.49e+06 ± 1.78e+05 M^-1 s^-1, kcat 12.58 ± 0.481 s^-1, concentration(Enzyme) 1.6 to 4 mg/ml
  - ATP + RNA (poly(A)) => RNA (poly(A)) + Diphosphate; cofactor Mn2+; concentration(Enzyme) 1.6 to 4 mg/ml, kcat/Km(RNA (poly(A))) 1.64e+06 ± 3.55e+05 M^-1 s^-1, Km(RNA (poly(A))) 6.94e-06 ± 1.499e-06 M, concentration(RNA (poly(A))) 4e-07 to 4e-05 M, kcat 11.37 ± 0.184 s^-1
  - ATP + RNA (poly(A)) => RNA (poly(A)) + Diphosphate; cofactor Mn2+; kcat/Km(RNA (poly(A))) 3.5e+06 ± 2.21e+06 M^-1 s^-1, Km(RNA (poly(A))) 9.85e-06 ± 3.974e-06 M, concentration(Enzyme) 1.6 to 4 mg/ml, kcat 34.5 ± 16.8 s^-1, concentration(RNA (poly(A))) 4e-07 to 4e-05 M
  - ATP + RNA (poly(A)) => Diphosphate + RNA (poly(A)); cofactor Mn2+; concentration(RNA (poly(A))) 4e-07 to 4e-05 M, kcat 0.18 ± 0.178 s^-1, kcat/Km(RNA (poly(A))) 1.59e+04 ± 1.94e+04 M^-1 s^-1, concentration(Enzyme) 1.6 to 4 mg/ml, Km(RNA (poly(A))) 1.116e-05 ± 7.792e-06 M
  - ATP + RNA (poly(A)) => RNA (poly(A)) + Diphosphate; cofactor Mn2+; concentration(RNA (poly(A))) 4e-07 to 4e-05 M, kcat 6.86 ± 4.28 s^-1, Km(RNA (poly(A))) 3.13e-06 ± 2.185e-06 M, kcat/Km(RNA (poly(A))) 2.19e+06 ± 2.05e+06 M^-1 s^-1, concentration(Enzyme) 1.6 to 4 mg/ml
  - RNA (poly(A)) + ATP => RNA (poly(A)) + Diphosphate; cofactor Mn2+; kcat/Km(RNA (poly(A))) 4.5e+07 ± 7.95e+06 M^-1 s^-1, concentration(Enzyme) 1.6 to 4 mg/ml, kcat 22.75 ± 3.684 s^-1, concentration(RNA (poly(A))) 4e-07 to 4e-05 M, Km(RNA (poly(A))) 5.1e-07 ± 3.5e-08 M
  - RNA (poly(A)) + ATP => Diphosphate + RNA (poly(A)); cofactor Mn2+; kcat 19.71 ± 4.504 s^-1, kcat/Km(RNA (poly(A))) 1.05e+07 ± 2.71e+06 M^-1 s^-1, concentration(RNA (poly(A))) 4e-07 to 4e-05 M, Km(RNA (poly(A))) 1.88e-06 ± 2.26e-07 M, concentration(Enzyme) 1.6 to 4 mg/ml
  - RNA (poly(A)) + ATP => RNA (poly(A)) + Diphosphate; cofactor Mn2+; concentration(Enzyme) 1.6 to 4 mg/ml, kcat/Km(RNA (poly(A))) 4.63e+04 ± 6.4e+04 M^-1 s^-1, concentration(RNA (poly(A))) 4e-07 to 4e-05 M, Km(RNA (poly(A))) 1.437e-05 ± 1.359e-05 M, kcat 0.67 ± 0.672 s^-1
  - RNA (poly(A)) + ATP => RNA (poly(A)) + Diphosphate; cofactor Mn2+; kcat/Km(RNA (poly(A))) 4.72e+06 ± 2.69e+06 M^-1 s^-1, concentration(Enzyme) 1.6 to 4 mg/ml, Km(RNA (poly(A))) 1.43e-06 ± 4.9e-07 M, kcat 6.76 ± 3.076 s^-1, concentration(RNA (poly(A))) 4e-07 to 4e-05 M
  - ATP + RNA (poly(A)) => Diphosphate + RNA (poly(A)); cofactor Mn2+; concentration(Enzyme) 1.6 to 4 mg/ml, kcat 20.34 ± 6.972 s^-1, Km(RNA (poly(A))) 7.4e-07 ± 4.75e-07 M, kcat/Km(RNA (poly(A))) 2.76e+07 ± 2.02e+07 M^-1 s^-1, concentration(RNA (poly(A))) 4e-07 to 4e-05 M
  - RNA (poly(A)) + ATP => RNA (poly(A)) + Diphosphate; cofactor Mn2+; kcat/Km(RNA (poly(A))) 7.31e+06 ± 4.17e+06 M^-1 s^-1, concentration(Enzyme) 1.6 to 4 mg/ml, kcat 19.25 ± 5.983 s^-1, Km(RNA (poly(A))) 2.63e-06 ± 1.259e-06 M, concentration(RNA (poly(A))) 4e-07 to 4e-05 M
  - RNA (poly(A)) + ATP => RNA (poly(A)) + Diphosphate; cofactor Mn2+; Km(RNA (poly(A))) 1.641e-05 ± 2.991e-06 M, kcat 0.1 ± 0.069 s^-1, kcat/Km(RNA (poly(A))) 6190 ± 4330 M^-1 s^-1, concentration(Enzyme) 1.6 to 4 mg/ml, concentration(RNA (poly(A))) 4e-07 to 4e-05 M
  - RNA (poly(A)) + ATP => Diphosphate + RNA (poly(A)); cofactor Mn2+; kcat/Km(RNA (poly(A))) 1.36e+04 ± 6970 M^-1 s^-1, Km(RNA (poly(A))) 1.882e-05 ± 5.663e-06 M, concentration(Enzyme) 1.6 to 4 mg/ml, kcat 0.26 ± 0.106 s^-1, concentration(RNA (poly(A))) 4e-07 to 4e-05 M
  - RNA (poly(A)) + ATP => RNA (poly(A)) + Diphosphate; cofactor Mn2+; concentration(RNA (poly(A))) 4e-07 to 4e-05 M, kcat/Km(RNA (poly(A))) 109 ± 106 M^-1 s^-1, concentration(Enzyme) 1.6 to 4 mg/ml, kcat 0.0025 ± 0.002 s^-1, Km(RNA (poly(A))) 2.284e-05 ± 1.055e-05 M
Bos taurus: polynucleotide adenylyltransferase (EC 2.7.7.19), PAPOLA (P25500). Source: Mutational analysis of mammalian poly(A) polymerase identifies a region for primer binding and catalytic domain, homologous to the family X polymerases, and to other nucleotidyltransferases (PMID 8665867).
  - ATP + RNA (poly(A)) => Diphosphate + RNA (poly(A)); recombinant; pH 8.3, 37 °C; concentration(ATP) 0.0005 M, concentration(RNA (poly(A))) 2e-07 to 2e-06 M, kcat 21.1 s^-1, concentration(unknown compound) 1e-08 M, Km(RNA (poly(A))) 8e-08 M
  - ATP + RNA (poly(A)) => RNA (poly(A)) + Diphosphate; Km(RNA (poly(A))) 6e-08 M, kcat 23.3 s^-1, concentration(RNA (poly(A))) 2e-07 to 2e-06 M, concentration(ATP) 0.0005 M, concentration(Enzyme) 1e-08 M
  - RNA (poly(A)) + ATP => Diphosphate + RNA (poly(A)); concentration(Enzyme) 1e-08 M, concentration(RNA (poly(A))) 2e-07 to 2e-06 M, Km(RNA (poly(A))) 2.5e-06 M, kcat 10.1 s^-1, concentration(ATP) 0.0005 M
  - RNA (poly(A)) + ATP => Diphosphate + RNA (poly(A)); concentration(Enzyme) 8e-08 M, concentration(ATP) 0.0005 M, kcat 5.5 s^-1, concentration(RNA (poly(A))) 2e-07 to 2e-06 M, Km(RNA (poly(A))) 5.5e-06 M
  - RNA (poly(A)) + ATP => Diphosphate + RNA (poly(A)); kcat 0.096 s^-1, concentration(RNA (poly(A))) 2e-07 to 2e-06 M, concentration(Enzyme) 8e-08 M, concentration(ATP) 0.0005 M, Km(RNA (poly(A))) 1.54e-06 M
  - ATP + RNA (poly(A)) => Diphosphate + RNA (poly(A)); kcat 24.6 s^-1, Km(RNA (poly(A))) 1.85e-06 M, concentration(RNA (poly(A))) 2e-07 to 2e-06 M, concentration(ATP) 0.0005 M, concentration(Enzyme) 1e-08 M
  - ATP + RNA (poly(A)) => RNA (poly(A)) + Diphosphate; concentration(RNA (poly(A))) 2e-07 to 2e-06 M, concentration(ATP) 0.0005 M, concentration(Enzyme) 1e-08 M, Km(RNA (poly(A))) 4.8e-07 M, kcat 25.1 s^-1
  - RNA (poly(A)) + ATP => RNA (poly(A)) + Diphosphate; concentration(Enzyme) 8e-08 M, kcat 0.029 s^-1, Km(RNA (poly(A))) 4e-07 to 9.1e-07 M, concentration(RNA (poly(A))) 2e-07 to 2e-06 M, concentration(ATP) 0.0005 M
  - RNA (poly(A)) + ATP => RNA (poly(A)) + Diphosphate; concentration(Enzyme) 8e-08 M, concentration(ATP) 0.0005 M, kcat 0.016 s^-1, concentration(RNA (poly(A))) 2e-07 to 2e-06 M, Km(RNA (poly(A))) 2.5e-07 to 1.33e-06 M
  - ATP + RNA (poly(A)) => Diphosphate + RNA (poly(A)); kcat 0.014 s^-1, concentration(ATP) 0.0005 M, concentration(Enzyme) 8e-08 M, Km(RNA (poly(A))) 5.6e-07 to 1.11e-06 M, concentration(RNA (poly(A))) 0.0002 to 0.002 mg/ml
  - RNA (poly(A)) + ATP => RNA (poly(A)) + Diphosphate; Km(RNA (poly(A))) 7.1e-07 to 2e-06 M, concentration(RNA (poly(A))) 0.0002 to 0.002 mg/ml, concentration(ATP) 0.0005 M, concentration(Enzyme) 8e-08 M, kcat 0.065 s^-1
Homo sapiens: polynucleotide adenylyltransferase (EC 2.7.7.19).
  - ATP + RNA (poly(A)) => RNA (poly(A)) + Diphosphate; recombinant; pH 8.6, 37 °C; concentration(RNA (poly(A))) 1.25e-08 to 2e-06 M, concentration(Mn2+) 0.0005 M, Vmax/Km(RNA (poly(A))) 1750 l g^-1 s^-1, concentration(unknown compound) 8e-09 to 2.3e-08 M, concentration(ATP) 0.0005 M, Km(RNA (poly(A))) 5.1e-08 M
  - RNA (poly(A)) + ATP => RNA (poly(A)) + Diphosphate; recombinant; pH 8.6, 37 °C; Km(RNA (poly(A))) 3.2e-08 M, concentration(Mn2+) 0.0005 M, Vmax/Km(RNA (poly(A))) 991.7 l g^-1 s^-1, concentration(ATP) 0.0005 M, concentration(RNA (poly(A))) 1.25e-08 to 2e-06 M, concentration(unknown compound) 8e-09 to 2.3e-08 M
  - RNA (poly(A)) + ATP => RNA (poly(A)) + Diphosphate; recombinant; pH 8.6, 37 °C; concentration(unknown compound) 8e-09 to 2.3e-08 M, Km(RNA (poly(A))) 4.5e-08 M, Vmax/Km(RNA (poly(A))) 2017 l g^-1 s^-1, concentration(RNA (poly(A))) 1.25e-08 to 2e-06 M, concentration(ATP) 0.0005 M, concentration(Mn2+) 0.0005 M
  - RNA (poly(A)) + ATP => Diphosphate + RNA (poly(A)); rate law Michaelis-Menten; recombinant; pH 8, 30 °C; concentration(unknown compound) 2e-08 M, concentration(Mn2+) 2e-08 M, concentration(Mn2+) 0.0001 M, concentration(ATP) 0 to 0.01 M, concentration(Mg2+) 0.0005 M, Km(ATP) 0.0001 M, Vmax 370